Target: DLL1
Organism: Homo sapiens
Identifier: O00548
Protein name: Delta-like protein 1

Regulation collected from pathway and interaction resources:
- ADAM10 (Disintegrin and metalloproteinase domain-containing protein 10) activates DLL1 [ACSN, Cui2007, HPRD, Wang; PMID 19601831, 19704010, 19726682, 12794186]
- NOTCH1 (Neurogenic locus notch homolog protein 1) activates or inhibits DLL1 [CellCall, Cui2007, HPRD, NetPath, Ramilowski2015, SPIKE, SignaLink3, Wang; PMID 11006133, 15358736, 17537801, 21985982]
- ADAM17 (Disintegrin and metalloproteinase domain-containing protein 17) activates DLL1 [ACSN, Wang; PMID 19601831, 19704010, 19726682]
- NOTCH2 (Neurogenic locus notch homolog protein 2) activates DLL1 [BioGRID, CellCall, Cui2007, HPRD, NetPath, Ramilowski2015, SPIKE, SignaLink3; PMID 22390640, 9244302, 10958687]
- MIB1 (E3 ubiquitin-protein ligase MIB1) activates DLL1 [BioGRID, KEGG-MEDICUS, SIGNOR; PMID 21985982, 16140393]
- NOTCH3 (Neurogenic locus notch homolog protein 3) acts on DLL1 [CancerCellMap, CellCall, Cui2007, HPRD, NetPath, Ramilowski2015, SPIKE, Wojtowicz2020; PMID 11006133, 12482954]
- LFNG (Beta-1,3-N-acetylglucosaminyltransferase lunatic fringe) activates DLL1 [SIGNOR; PMID 11346656]
- MFNG (Beta-1,3-N-acetylglucosaminyltransferase manic fringe) activates DLL1 [Cui2007, HPRD, SPIKE, Wang; PMID 12036964]
- MUSK (Muscle, skeletal receptor tyrosine-protein kinase) acts on DLL1 [Cellinker; PMID 32589946]
- POFUT1 (GDP-fucose protein O-fucosyltransferase 1) activates DLL1 [Cui2007, HPRD, Wang; PMID 12036964]
- PSEN1 (Presenilin-1) activates DLL1 [HPRD, NetPath, Wang; PMID 12794186]
- TNFRSF8 (Tumor necrosis factor receptor superfamily member 8) acts on DLL1 [Cellinker, Wojtowicz2020; PMID 32822567]
- Signalling regulators without a cited paper, each activates DLL1: ADAM12, APH1A, APH1B, IL2, NCSTN, PSENEN [Wang]; KAT5 [Cui2007, Wang]; MIB2, NEURL1, NEURL1B [KEGG-MEDICUS]
- Signalling regulators without a cited paper, each inhibits DLL1: DLL3 [Wang]
- TBX6 (T-box transcription factor TBX6) induces transcription of DLL1 [ExTRI, GEREDB, NTNU.Curated; PMID 12620991, 15545628, 15986483, 17584735]
- ASCL1 (Achaete-scute homolog 1) induces transcription of DLL1 [Pavlidis2021; PMID 17141158, 19191219, 25267614]
- NEUROG2 (Neurogenin-2) induces transcription of DLL1 [Pavlidis2021; PMID 17141158, 22674256]
- AR (Androgen receptor) regulates transcription of DLL1 [HTRIdb; PMID 20610535]
- CDX1 (Homeobox protein CDX-1) induces transcription of DLL1 [ExTRI, NTNU.Curated; PMID 22015720]
- CTNNB1 (Catenin beta-1) induces transcription of DLL1 [TFactS; PMID 15545629]
- CUX2 (Homeobox protein cut-like 2) represses transcription of DLL1 [ExTRI, NTNU.Curated; PMID 24512687]
- E2F4 (Transcription factor E2F4) regulates transcription of DLL1 [HOCOMOCO, HTRIdb, PAZAR, DoRothEA confidence C; PMID 17531812]
- GATA4 (Transcription factor GATA-4) induces transcription of DLL1 [ExTRI, NTNU.Curated; PMID 24929016]
- LEF1 (Lymphoid enhancer-binding factor 1) induces transcription of DLL1 [ARACNe-GTEx, ExTRI, NTNU.Curated, Pavlidis2021, RegNetwork, TFactS, TRED, DoRothEA confidence D; PMID 15545629]
- MECP2 (Methyl-CpG-binding protein 2) represses transcription of DLL1 [SIGNOR; PMID 25420914]
- NEUROG1 (Neurogenin-1) induces transcription of DLL1 [Pavlidis2021; PMID 17141158]
- NOTCH1 (Neurogenic locus notch homolog protein 1) induces transcription of DLL1 [GOA; PMID 14701881]
- POU3F2 (POU domain, class 3, transcription factor 2) induces transcription of DLL1 [Pavlidis2021; PMID 17141158]
- SOX4 (Transcription factor SOX-4) induces transcription of DLL1 [ExTRI, NTNU.Curated; PMID 19147588]
- STAT5A (Signal transducer and activator of transcription 5A) induces transcription of DLL1 [ExTRI, NTNU.Curated; PMID 12697691]
- Transcription factors without a cited paper, each induces transcription of DLL1: ESR1 [KEGG-MEDICUS, PAZAR, DoRothEA confidence D]; ESR2 [KEGG-MEDICUS]
- hsa-miR-34a targets the mRNA of DLL1 [miRTarBase, miRecords; PMID 14697198, 19461653, 20144220, 23327670]
- hsa-miR-130b-3p targets the mRNA of DLL1 [miRTarBase; PMID 28163094, 34976140]
- hsa-miR-432 targets the mRNA of DLL1 [miRTarBase; PMID 33902591]
- Binding partners, no direction known: DLL1 [HINT, HPRD, NetPath; PMID 12794186, 25715738]; JAG2 [SPIKE; PMID 16141228]; MAGI2 [HPRD, LMPID; PMID 14529612, 24025447]

Intercellular roles and location: adhesion, cell adhesion, cell surface, cell surface ligand, extracellular, intracellular, ligand, plasma membrane, plasma membrane transmembrane, transmembrane, transmembrane predicted
SIGNOR pathways: NOTCH Signaling
NetPath pathways: Notch
SignaLink pathways: Notch